# Calcium lactate
KEGG drug group DG00136

Class
* Gastrointestinal agent
* DG01980  Calcium

Members
* D00936  Calcium lactate (USP)
* D02254  Calcium lactate hydrate (JP18)  <JP>

Comment
* ATC code: A12AA05
